DAA 1097
Rattus norvegicus, Comparative Toxicogenomics Database, MeSH C118941

DAA 1097 analog binds to protein:
- Tspo (PMID 16640334)

DAA 1097 binds to protein:
- Tspo (PMID 16640334)
